MNXR154711: Transport of ArgArgLys, Extracellular

Reaction: PMF [side 1] + Arginyl-Arginyl-Lysine [side 1] = PMF [side 2] + Arginyl-Arginyl-Lysine [side 2]
Mass and charge balanced. Transport between compartments.
Compounds:
- PMF (MNXM01; mnx:PMF), H, charge 1, SMILES [H+]
- Arginyl-Arginyl-Lysine (MNXM744621; biggM:argarglys), C18H41N10O4, charge 3, SMILES NC(=[NH2+])NCCC[C@@H](N)C(=O)N[C@@H](CCCNC(N)=[NH2+])C(=O)N[C@H](CCCC[NH3+])C(=O)O

The same reaction in each source database:
- BiGG ARGARGLYSt (Transport of ArgArgLys, Extracellular): H+ [cytosol] + Arginyl-Arginyl-Lysine [cytosol] = H+ [extracellular] + Arginyl-Arginyl-Lysine [extracellular]
